Organism: Homo sapiens
Source: Phospho.ELM

Substrates and sites (10):
- GEM (GTP binding protein overexpressed in skeletal muscle): S261 RRLAYQKRKESMPRKARRFWG; PMID 14701738
- CASP9 (caspase 9): S144 GGFGDVGALESLRGNADLAYI; PMID 16287866
- ADD1 (adducin 1): S726 SKKKKKFRTPSFLKKSKKKSD; S5; PMID 15611095
- YWHAB (tyrosine 3-monooxygenase/tryptophan 5-monooxygenase activation protein beta): S132
- RPS6KB2 (ribosomal protein S6 kinase B2): S473 PIRPPSGTKKSKRGRGRPGR; PMID 12529391
- RELA (RELA proto-oncogene, NF-kB subunit): S311 KRKRTYETFKSIMKKSPFSGP; PMID 15210811
- PRKCZ (protein kinase C zeta): T560 TQFTSEPVQLTPDDEDAIKRI; PMID 9748166
- AQP9 (aquaporin 9): S11 MQPEGAEKGKSFKQRLVLKSS; S222 GCAMNPARDLSPRLFTALAGW; PMID 17346701
- PPP1R14A (protein phosphatase 1 regulatory inhibitor subunit 14A): T38 GGLQKRHARVTVKYDRRELQR; PMID 15003508
- IRS1 (insulin receptor substrate 1): S323 PASMVGGKPGSFRVRASSDGE; PMID 15516986, 16129678

Kinase or kinase group: PKC zeta
